# buspirone
Type: chemical
Organism: Homo sapiens
Identifier: CHEBI:3223

Targets:
- buspirone (chemical) up-regulates the activity of HTR1A by chemical activation. PMID 9550290, PMID 9760039